MNXR95325: Acyl-CoA: diacylglycerol acyltransferase (18:4(5Z,9Z,12Z,15Z))

Reaction: 1,2-Diacyl-sn-glycerol (1-hexadecanoyl,2-(11Z)-octadecenoyl, 16:0/18:1(11Z)) (MNXM145578) + Coniferonyl-coa (MNXM145706) = Triacylglycerol (16:0/18:1(11Z)/18:4(5Z,9Z,12Z,15Z)) (MNXM146632) + CoA (MNXM727276)
Not balanced or not checked.
Compounds:
- 1,2-Diacyl-sn-glycerol (1-hexadecanoyl,2-(11Z)-octadecenoyl, 16:0/18:1(11Z)) (MNXM145578; biggM:12dgr16018111Z)
- Coniferonyl-coa (MNXM145706; biggM:cacoa)
- Triacylglycerol (16:0/18:1(11Z)/18:4(5Z,9Z,12Z,15Z)) (MNXM146632; biggM:tag16018111Z1845Z9Z12Z15Z)
- CoA (MNXM727276; chebi:57287), C21H32N7O16P3S, charge -4, SMILES CC(C)(COP(=O)([O-])OP(=O)([O-])OC[C@H]1O[C@@H](N2C=NC3=C2N=CN=C3N)[C@H](O)[C@@H]1OP(=O)([O-])[O-])[C@@H](O)C(=O)NCCC(=O)NCCS

The same reaction in each source database:
- BiGG ACOADAGAT16018111Z1845Z9Z12Z15Z (Acyl-CoA: diacylglycerol acyltransferase (18:4(5Z,9Z,12Z,15Z))): Coenzyme A + Triacylglycerol (16:0/18:1(11Z)/18:4(5Z,9Z,12Z,15Z)) = 1,2-Diacyl-sn-glycerol (1-hexadecanoyl,2-(11Z)-octadecenoyl, 16:0/18:1(11Z)) + Coniferonyl-coa
- ModelSEED rxn34804 (acyl-CoA: diacylglycerol acyltransferase (18:4(5Z,9Z,12Z,15Z)); R_ACOADAGAT16018111Z1845Z9Z12Z15Z): 1,2-Diacyl-sn-glycerol (1-hexadecanoyl,2-(11Z)-octadecenoyl, 16:0/18:1(11Z)) + coniferonyl-coa = CoA + Triacylglycerol (16:0/18:1(11Z)/18:4(5Z,9Z,12Z,15Z))
